IRC3 (SGD:S000002740)
Organism: Saccharomyces cerevisiae S288C
Type: Gene Ontology causal activity model

Annotated activities:
- IRC3 has Y-form DNA binding [direct assay: PMID 32735705]
- IRC3 has double-stranded DNA helicase activity [direct assay: PMID 25389272]
- IRC3 has forked DNA-dependent helicase activity [direct assay: PMID 32735705]
- IRC3 acts in mitochondrial DNA metabolic process [mutant phenotype: PMID 25389272]
Other statements:
- IRC3 (located in mitochondrial matrix) [direct assay: PMID 25389272]
- IRC3 (located in mitochondrion) [high throughput direct assay: PMID 14562095]